# iraD

Organism: Escherichia coli K-12 MG1655
Source: RegulonDB 14.5
Location: 4556574-4557385, forward strand
Promoter sequences: the transcription start is the capital letter

Genes in order:
1. ytiC (b4720): protein YtiC
2. ytiD (b4721): protein YtiD
3. idlP (b4722): iraD leader peptide
4. iraD (b4326): anti-adaptor protein IraD

Transcription units:
- ytiC, ytiD, idlP, iraD, from promoter iraDp1 (sigma70), start 2 from ytiC, sequence aagcatatcttattactaattggaatttgatgttgctatattgaggtctatattaataatGcctgtgaatggtatttttga; activated by ppGpp; repressed by DksA, DnaA-ATP, CsrA. Strong evidence, PMID 19820090, 19124769, 18383615.
- idlP, iraD, from promoter idlPp (sigma70), start -57 from idlP, sequence gacttttttcctgaaaagtcagtagatattcataggcaagtaaggttttatactttgctgAcaggattcaggcctgtctca; activated by ppGpp, FNR; repressed by DksA, DnaA-ATP, CsrA. Strong evidence, PMID 19820090, 19124769, 18383615.
